Pro-viral roles of autophagy during virus infection
Orchestrated efforts on host network hijacking: Processes governing virus replication. Xiaofeng Dai, et al. Virulence. 2020;11(1):183-198. PMC7051146, F1

Pro-viral roles of autophagy during virus infection. Autophagy facilitates viral replication in six aspects. 1) Providing delivery vehicle. Viruses hijack host autophagy pathway to deliver viral particles to the replication sites. 2) Offering replication platform. Autophagosomes provide the scaffold and concentrate nutrients for viral replication, and protect the intermediates from immune detection. 3) Providing nutrients. Autophagy provides nutrients for viral replication. 4) Availing maturation and egress. Autophagy machinery facilitates in the late stage of viral lifecycle including capsid maturation, envelopment (if applicable), and egress. 5) Avoiding immune surveillance. Viruses modulate autophagy signaling by inhibiting MHC antigen presentation to avoid immune surveillance and create a favorable environment for viral survival. 6) Avoiding programmed cell death. Viruses have developed strategies to suppress autophagy and avoid programmed cell death. The background depicts key components of the autophagy pathway. The major roles played by autophagy are summarized in the middle, with the relevant components of each role listed close by.

Text mining of the figure suggests these Homo sapiens genes: MTOR, ULK1, MAVS, ATG12
